SLC12A4 (Homo sapiens): relations recorded in Comparative Toxicogenomics Database

SLC12A4 is affected by 17beta-estradiol [PMID 19167446]; 5-aza-2'-deoxycytidine [PMID 17908484]; Bisphenol B [PMID 34186270]; Enterolactone [PMID 19167446]; FR900359 [PMID 37730182]; N(alpha)-methyl-L-tryptophan [PMID 31054353]; N-methyl-4-phenylpyridinium [PMID 22776087, 24810058]; Resveratrol [PMID 19167446, 25436977]; Zinc deficiency [PMID 18356318]; acrylamide [PMID 32763439]; all-trans-retinoic acid [PMID 23724009]; benzo[a]pyrene [PMID 22610609, 27901495, 32234424]; bisphenol F [PMID 34186270]; caffeine [PMID 35688186]; coumestrol [PMID 19167446]; doxorubicin [PMID 29803840]; genistein [PMID 16705744, 21048042]; lead(0) [PMID 28903495]; leflunomide [PMID 28988120]; ozone [PMID 35430440]; quercetin [PMID 21632981, 35688186]; ribonucleotide; rotenone [PMID 29955902]; valproic acid [PMID 29154799]; zidovudine [PMID 24292225].